GINsim logical model, repository ozlembahar/devo-logic: Hh-Wg-Egfr-NoFeedback


Species
- Wg: levels 0-1; fixed
- Hh: levels 0-1; fixed
- Patched: symbol Ptc; levels 0-1. In the embryo, the distribution of Hh is regulated by the receptor Patched (Ptc).  In the absence of Hh binding, Ptc suppresses the function of Smoothened (Smo) (Taipale et al., 2002).  ﻿Although Ptc represses gsb expression in row 4 cells, this regulatory interaction is absent in row 5 cells and both genes are expressed.  ﻿Although Ptc represses gsbexpression in row 4 cells, this regulatory interaction is absent in row 5 cells and both genes are expressed (Fig. 4). The ability of cells in row 5 to express gsb, in spite of the presence of Ptc, enables these cells to assume row 5 rather than ro
- Smo: levels 0-1
- Pka: levels 0-1
- Ci: symbol Ci_act; levels 0-1. Cubitus interruptus (Ci) is the downstream transcription factor of Hh signalling (Hosono et al., 2003).  Ci exists in an activatory and an inhbitory forms.  Th node Ci here represents the activatory form. Hh signalling prmotes promotes the development of VM and FB via Ci (Azpiazu et al., 1996 ; Reichmann et al.,1998).
- wg: levels 0-1
- Ci: symbol Ci_rep; levels 0-1. Cubitus interruptus (Ci) is the downstream transcription factor of Hh signalling (Hosono et al., 2003).  Ci exists in an activatory and an inhbitory forms.  Th node Ci here represents the activatory form. Hh signalling prmotes promotes the development of VM and FB via Ci (Azpiazu et al., 1996 ; Reichmann et al.,1998).
- Fz: levels 0-1
- en: levels 0-1
- hh: levels 0-1
- Spitz: symbol Spi; levels 0-1; fixed. The primary DER activating ligand is SPI (Spitz). SPI is responsible for DER activation in most tissues.  SPI is produced as an inactive membrane precursor and is ubiquitously expressed. The active secreted form of Spitz is produced by tightly regulated cleavage of the membrane-bound precursor.Even when expressed at high levels, the precursor form is inactive. The spatial and temporal pattern of DER activation thus depends on the regulated processing of SPI. SPI precursor is normally retained in the endoplasmic reticulum, before trafficking from the endoplasmic reticulum to the Golgi compartme
- Aos: levels 0-1; fixed
- Epidermal growth factor receptor: symbol Egfr; levels 0-1. DER (Drosophila Epidermal growth factor Receptor homolog), has been shown to fulfill multiple roles during  development. In the embryo, it plays a role in the establishment of ventral ectodermal fates and differentiation of the midline glial cells (Raz and Shilo, 1991, 1992), Malpighian tubule development (Baumann and Skaer, 1993), germ-band retraction, and head development (Schejter and Shilo, 1989; Clifford and Schiipbach 1990).  During imaginal disc development, DER was shown to be essential for the proliferation of disc cells (Clifford and  Schfpbach, 1990), vein and bristle formation in t
- Rolled or MAPK, dpERK: symbol Rl; levels 0-1. Rolled (RL) is essential to the proper functioning of the RAS signalling pathway. After phosphorylation by  DSOR1 and translocation in the nucleus, RL phosphorylates PNT, enabling it to activate pathway target genes.   Cells with a loss of function in rolled, as expected, produce the same cell-death phenotype as seen in an EGF loss of function [43]
- Pointed: symbol Pnt; levels 0-1
- pGro: levels 0-1
- Gro: levels 0-1
- vnd: levels 0-1. ﻿We find that in vnd embryos, intermediate column markers are ectopically expressed in the ventral column. Ind is detected in both ventral and intermediate column neuroectoderm (Fig. 3B; Table 1) and neuroblasts (Fig. 3E; Table 1), although because some ventral neuroblasts do not form in vnd embryos, the intermediate column neu- roblasts often shift to a more ventral position (Fig. 3E). The intermediate column marker Huckebein is also de- tected in both the ventral and intermediate columns of row 3 neuroectoderm (Fig. 3H; Table 1) and neuroblasts (13% in the ventral column; n = 311 hemisegment
- ind: levels 0-1
- msh: levels 0-1. ﻿where the msh domain is patterned due to repression of dpp  ﻿Strong repression of ind in dorsal neuro- ectodermal cells near the epidermal source of Dpp relieves Ind-dependent repression ofmsh in adorsal-most stripe ofneuroectodermal cells. Con- sistent with these genetic findings, biochemical studies have identified SEs mediating BMP re- pression in cis-regulatory modules (CRMs) of the msh versus ind genes. Mad/Med/Shn complexes bind with higher affinity to an SE site in the ind CRM than to those in the msh CRM (37). This difference in binding affinities is relevant in vivo because replacing
- Glial_cells: levels 0-1
- Proneural: levels 0-1

Logical rules
- Patched: level 1 if not Hh and not en; otherwise 0
   inputs: en (inhibits), Hh (inhibits)
   PMID 12192414
- Smo: level 1 if not Ptc; otherwise 0
   inputs: Patched (inhibits)
- Pka: level 1 if not Smo; otherwise 0
   inputs: Smo (inhibits)
- Ci (Ci_act): level 1 if Smo; otherwise 0
   inputs: Smo (activates)
   PMID 8985186, PMID 9435291
- wg: level 1 if Ci_act and not Ci_rep; otherwise 0
   inputs: Ci (Ci_act) (activates), Ci (Ci_rep) (inhibits)
- Ci (Ci_rep): level 1 if Pka; otherwise 0
   inputs: Pka (activates)
   PMID 8985186, PMID 9435291
- Fz: level 1 if Wg; otherwise 0
   inputs: Wg (activates)
- en: level 1 if Fz; otherwise 0
   inputs: Fz (activates)
- hh: level 1 if en and not Ci_rep; otherwise 0
   inputs: Ci (Ci_rep) (inhibits), en (activates)
- Epidermal growth factor receptor: level 1 if Spi and not Aos; otherwise 0
   inputs: Spitz (activates), Aos (inhibits)
   PMID 2515109, PMID 1820687, PMID 1576953, PMID 18369317
- Rolled or MAPK, dpERK: level 1 if Egfr; otherwise 0
   inputs: Epidermal growth factor receptor (activates)
   PMID 16600911
- Pointed: level 1 if Rl; otherwise 0
   inputs: Rolled or MAPK, dpERK (activates)
- pGro: level 1 if Rl or pGro; otherwise 0
   inputs: pGro (activates), Rolled or MAPK, dpERK (activates)
- Gro: level 1 if not pGro; otherwise 0
   inputs: pGro (inhibits)
- vnd: level 1 if Pnt and not ind; otherwise 0
   inputs: ind (inhibits), Pointed (activates)
- ind: level 1 if not vnd and not Gro and en; otherwise 0
   inputs: Gro (inhibits), en (activates), vnd (inhibits)
- msh: level 1 if not vnd and not ind; otherwise 0
   inputs: ind (inhibits), vnd (inhibits)
- Glial_cells: level 1 if msh and (en or wg); otherwise 0
   inputs: wg (activates), en (activates), msh (activates)
- Proneural: level 1 if (vnd or ind or msh) and (wg or en); otherwise 0
   inputs: wg (activates), ind (activates), en (activates), vnd (activates), msh (activates)